PathWhiz transport with no transporter recorded (Rattus norvegicus)

PE(18:3(9Z,12Z,15Z)/24:0): Endoplasmic Reticulum Membrane <=> Mitochondrial Inner Membrane
PS(18:3(9Z,12Z,15Z)/24:1(15Z)): Endoplasmic Reticulum Membrane => Mitochondrial Inner Membrane
PE(18:3(9Z,12Z,15Z)/24:1(15Z)): Endoplasmic Reticulum Membrane <=> Mitochondrial Inner Membrane
PS(18:4(6Z,9Z,12Z,15Z)/18:4(6Z,9Z,12Z,15Z)): Endoplasmic Reticulum Membrane => Mitochondrial Inner Membrane
PE(18:4(6Z,9Z,12Z,15Z)/18:4(6Z,9Z,12Z,15Z)): Endoplasmic Reticulum Membrane <=> Mitochondrial Inner Membrane
PS(18:4(6Z,9Z,12Z,15Z)/20:0): Endoplasmic Reticulum Membrane => Mitochondrial Inner Membrane
PE(18:4(6Z,9Z,12Z,15Z)/20:0): Endoplasmic Reticulum Membrane <=> Mitochondrial Inner Membrane
PS(18:4(6Z,9Z,12Z,15Z)/20:1(11Z)): Endoplasmic Reticulum Membrane => Mitochondrial Inner Membrane
PE(18:4(6Z,9Z,12Z,15Z)/20:1(11Z)): Endoplasmic Reticulum Membrane <=> Mitochondrial Inner Membrane
PS(18:4(6Z,9Z,12Z,15Z)/20:2(11Z,14Z)): Endoplasmic Reticulum Membrane => Mitochondrial Inner Membrane
PE(18:4(6Z,9Z,12Z,15Z)/20:2(11Z,14Z)): Endoplasmic Reticulum Membrane <=> Mitochondrial Inner Membrane
PS(18:4(6Z,9Z,12Z,15Z)/20:3(5Z,8Z,11Z)): Endoplasmic Reticulum Membrane => Mitochondrial Inner Membrane
PE(18:4(6Z,9Z,12Z,15Z)/20:3(5Z,8Z,11Z)): Endoplasmic Reticulum Membrane <=> Mitochondrial Inner Membrane
PS(18:4(6Z,9Z,12Z,15Z)/20:3(8Z,11Z,14Z)): Endoplasmic Reticulum Membrane => Mitochondrial Inner Membrane
PE(18:4(6Z,9Z,12Z,15Z)/20:3(8Z,11Z,14Z)): Endoplasmic Reticulum Membrane <=> Mitochondrial Inner Membrane
PS(18:4(6Z,9Z,12Z,15Z)/20:4(5Z,8Z,11Z,14Z)): Endoplasmic Reticulum Membrane => Mitochondrial Inner Membrane
PE(18:4(6Z,9Z,12Z,15Z)/20:4(5Z,8Z,11Z,14Z)): Endoplasmic Reticulum Membrane <=> Mitochondrial Inner Membrane
PS(18:4(6Z,9Z,12Z,15Z)/20:4(8Z,11Z,14Z,17Z)): Endoplasmic Reticulum Membrane => Mitochondrial Inner Membrane
PE(18:4(6Z,9Z,12Z,15Z)/20:4(8Z,11Z,14Z,17Z)): Endoplasmic Reticulum Membrane <=> Mitochondrial Inner Membrane
PS(18:4(6Z,9Z,12Z,15Z)/20:5(5Z,8Z,11Z,14Z,17Z)): Endoplasmic Reticulum Membrane => Mitochondrial Inner Membrane
PE(18:4(6Z,9Z,12Z,15Z)/20:5(5Z,8Z,11Z,14Z,17Z)): Endoplasmic Reticulum Membrane <=> Mitochondrial Inner Membrane
PS(18:4(6Z,9Z,12Z,15Z)/22:0): Endoplasmic Reticulum Membrane => Mitochondrial Inner Membrane
PE(18:4(6Z,9Z,12Z,15Z)/22:0): Endoplasmic Reticulum Membrane <=> Mitochondrial Inner Membrane
PS(18:4(6Z,9Z,12Z,15Z)/22:1(13Z)): Endoplasmic Reticulum Membrane => Mitochondrial Inner Membrane
PE(18:4(6Z,9Z,12Z,15Z)/22:1(13Z)): Endoplasmic Reticulum Membrane <=> Mitochondrial Inner Membrane
PS(18:4(6Z,9Z,12Z,15Z)/22:2(13Z,16Z)): Endoplasmic Reticulum Membrane => Mitochondrial Inner Membrane
PE(18:4(6Z,9Z,12Z,15Z)/22:2(13Z,16Z)): Endoplasmic Reticulum Membrane <=> Mitochondrial Inner Membrane
PS(18:4(6Z,9Z,12Z,15Z)/22:4(7Z,10Z,13Z,16Z)): Endoplasmic Reticulum Membrane => Mitochondrial Inner Membrane
PE(18:4(6Z,9Z,12Z,15Z)/22:4(7Z,10Z,13Z,16Z)): Endoplasmic Reticulum Membrane <=> Mitochondrial Inner Membrane
PS(18:4(6Z,9Z,12Z,15Z)/22:5(4Z,7Z,10Z,13Z,16Z)): Endoplasmic Reticulum Membrane => Mitochondrial Inner Membrane
PE(18:4(6Z,9Z,12Z,15Z)/22:5(4Z,7Z,10Z,13Z,16Z)): Endoplasmic Reticulum Membrane <=> Mitochondrial Inner Membrane
PS(18:4(6Z,9Z,12Z,15Z)/22:5(7Z,10Z,13Z,16Z,19Z)): Endoplasmic Reticulum Membrane => Mitochondrial Inner Membrane
PE(18:4(6Z,9Z,12Z,15Z)/22:5(7Z,10Z,13Z,16Z,19Z)): Endoplasmic Reticulum Membrane <=> Mitochondrial Inner Membrane
PS(18:4(6Z,9Z,12Z,15Z)/22:6(4Z,7Z,10Z,13Z,16Z,19Z)): Endoplasmic Reticulum Membrane => Mitochondrial Inner Membrane
PE(18:4(6Z,9Z,12Z,15Z)/22:6(4Z,7Z,10Z,13Z,16Z,19Z)): Endoplasmic Reticulum Membrane <=> Mitochondrial Inner Membrane
PS(18:4(6Z,9Z,12Z,15Z)/24:0): Endoplasmic Reticulum Membrane => Mitochondrial Inner Membrane
PE(18:4(6Z,9Z,12Z,15Z)/24:0): Endoplasmic Reticulum Membrane <=> Mitochondrial Inner Membrane
PS(18:4(6Z,9Z,12Z,15Z)/24:1(15Z)): Endoplasmic Reticulum Membrane => Mitochondrial Inner Membrane
PE(18:4(6Z,9Z,12Z,15Z)/24:1(15Z)): Endoplasmic Reticulum Membrane <=> Mitochondrial Inner Membrane
PS(20:0/20:0): Endoplasmic Reticulum Membrane => Mitochondrial Inner Membrane
PE(20:0/20:0): Endoplasmic Reticulum Membrane <=> Mitochondrial Inner Membrane
PS(20:0/20:1(11Z)): Endoplasmic Reticulum Membrane => Mitochondrial Inner Membrane
PE(20:0/20:1(11Z)): Endoplasmic Reticulum Membrane <=> Mitochondrial Inner Membrane
PS(20:0/20:2(11Z,14Z)): Endoplasmic Reticulum Membrane => Mitochondrial Inner Membrane
PE(20:0/20:2(11Z,14Z)): Endoplasmic Reticulum Membrane <=> Mitochondrial Inner Membrane
PS(20:0/20:3(5Z,8Z,11Z)): Endoplasmic Reticulum Membrane => Mitochondrial Inner Membrane
PE(20:0/20:3(5Z,8Z,11Z)): Endoplasmic Reticulum Membrane <=> Mitochondrial Inner Membrane
PS(20:0/20:3(8Z,11Z,14Z)): Endoplasmic Reticulum Membrane => Mitochondrial Inner Membrane
PE(20:0/20:3(8Z,11Z,14Z)): Endoplasmic Reticulum Membrane <=> Mitochondrial Inner Membrane
PS(20:0/20:4(5Z,8Z,11Z,14Z)): Endoplasmic Reticulum Membrane => Mitochondrial Inner Membrane
PE(20:0/20:4(5Z,8Z,11Z,14Z)): Endoplasmic Reticulum Membrane <=> Mitochondrial Inner Membrane
PS(20:0/20:4(8Z,11Z,14Z,17Z)): Endoplasmic Reticulum Membrane => Mitochondrial Inner Membrane
PE(20:0/20:4(8Z,11Z,14Z,17Z)): Endoplasmic Reticulum Membrane <=> Mitochondrial Inner Membrane
PS(20:0/20:5(5Z,8Z,11Z,14Z,17Z)): Endoplasmic Reticulum Membrane => Mitochondrial Inner Membrane
PE(20:0/20:5(5Z,8Z,11Z,14Z,17Z)): Endoplasmic Reticulum Membrane <=> Mitochondrial Inner Membrane
PS(20:0/22:0): Endoplasmic Reticulum Membrane => Mitochondrial Inner Membrane
PE(20:0/22:0): Endoplasmic Reticulum Membrane <=> Mitochondrial Inner Membrane
PS(20:0/22:1(13Z)): Endoplasmic Reticulum Membrane => Mitochondrial Inner Membrane
PE(20:0/22:1(13Z)): Endoplasmic Reticulum Membrane <=> Mitochondrial Inner Membrane
PS(20:0/22:2(13Z,16Z)): Endoplasmic Reticulum Membrane => Mitochondrial Inner Membrane
PE(20:0/22:2(13Z,16Z)): Endoplasmic Reticulum Membrane <=> Mitochondrial Inner Membrane
PS(20:0/22:4(7Z,10Z,13Z,16Z)): Endoplasmic Reticulum Membrane => Mitochondrial Inner Membrane
PE(20:0/22:4(7Z,10Z,13Z,16Z)): Endoplasmic Reticulum Membrane <=> Mitochondrial Inner Membrane
PS(20:0/22:5(4Z,7Z,10Z,13Z,16Z)): Endoplasmic Reticulum Membrane => Mitochondrial Inner Membrane
PE(20:0/22:5(4Z,7Z,10Z,13Z,16Z)): Endoplasmic Reticulum Membrane <=> Mitochondrial Inner Membrane
PS(20:0/22:5(7Z,10Z,13Z,16Z,19Z)): Endoplasmic Reticulum Membrane => Mitochondrial Inner Membrane
PE(20:0/22:5(7Z,10Z,13Z,16Z,19Z)): Endoplasmic Reticulum Membrane <=> Mitochondrial Inner Membrane
PS(20:0/22:6(4Z,7Z,10Z,13Z,16Z,19Z)): Endoplasmic Reticulum Membrane => Mitochondrial Inner Membrane
PE(20:0/22:6(4Z,7Z,10Z,13Z,16Z,19Z)): Endoplasmic Reticulum Membrane <=> Mitochondrial Inner Membrane
PS(20:0/24:0): Endoplasmic Reticulum Membrane => Mitochondrial Inner Membrane
PE(20:0/24:0): Endoplasmic Reticulum Membrane <=> Mitochondrial Inner Membrane
PS(20:0/24:1(15Z)): Endoplasmic Reticulum Membrane => Mitochondrial Inner Membrane
PE(20:0/24:1(15Z)): Endoplasmic Reticulum Membrane <=> Mitochondrial Inner Membrane
PS(20:1(11Z)/20:1(11Z)): Endoplasmic Reticulum Membrane => Mitochondrial Inner Membrane
PE(20:1(11Z)/20:1(11Z)): Endoplasmic Reticulum Membrane <=> Mitochondrial Inner Membrane
PS(20:1(11Z)/20:2(11Z,14Z)): Endoplasmic Reticulum Membrane => Mitochondrial Inner Membrane
PE(20:1(11Z)/20:2(11Z,14Z)): Endoplasmic Reticulum Membrane <=> Mitochondrial Inner Membrane
PS(20:1(11Z)/20:3(5Z,8Z,11Z)): Endoplasmic Reticulum Membrane => Mitochondrial Inner Membrane
PE(20:1(11Z)/20:3(5Z,8Z,11Z)): Endoplasmic Reticulum Membrane <=> Mitochondrial Inner Membrane
PS(20:1(11Z)/20:3(8Z,11Z,14Z)): Endoplasmic Reticulum Membrane => Mitochondrial Inner Membrane
PE(20:1(11Z)/20:3(8Z,11Z,14Z)): Endoplasmic Reticulum Membrane <=> Mitochondrial Inner Membrane
PS(20:1(11Z)/20:4(5Z,8Z,11Z,14Z)): Endoplasmic Reticulum Membrane => Mitochondrial Inner Membrane
PE(20:1(11Z)/20:4(5Z,8Z,11Z,14Z)): Endoplasmic Reticulum Membrane <=> Mitochondrial Inner Membrane
PS(20:1(11Z)/20:4(8Z,11Z,14Z,17Z)): Endoplasmic Reticulum Membrane => Mitochondrial Inner Membrane
PE(20:1(11Z)/20:4(8Z,11Z,14Z,17Z)): Endoplasmic Reticulum Membrane <=> Mitochondrial Inner Membrane
PS(20:1(11Z)/20:5(5Z,8Z,11Z,14Z,17Z)): Endoplasmic Reticulum Membrane => Mitochondrial Inner Membrane
PE(20:1(11Z)/20:5(5Z,8Z,11Z,14Z,17Z)): Endoplasmic Reticulum Membrane <=> Mitochondrial Inner Membrane
PS(20:1(11Z)/22:0): Endoplasmic Reticulum Membrane => Mitochondrial Inner Membrane
PE(20:1(11Z)/22:0): Endoplasmic Reticulum Membrane <=> Mitochondrial Inner Membrane
PS(20:1(11Z)/22:1(13Z)): Endoplasmic Reticulum Membrane => Mitochondrial Inner Membrane
PE(20:1(11Z)/22:1(13Z)): Endoplasmic Reticulum Membrane <=> Mitochondrial Inner Membrane
PS(20:1(11Z)/22:2(13Z,16Z)): Endoplasmic Reticulum Membrane => Mitochondrial Inner Membrane